Reaction: Na(+) (MNXM27) [side 1] + 2-phenylacetate (MNXM737265) [side 1] = Na(+) (MNXM27) [side 2] + 2-phenylacetate (MNXM737265) [side 2]
Mass and charge balanced. Transport between compartments.
Compounds:
- Na(+) (MNXM27; chebi:29101), Na, charge 1, SMILES [Na+]
- 2-phenylacetate (MNXM737265; chebi:18401), C8H7O2, charge -1, SMILES O=C([O-])CC1=CC=CC=C1

The same reaction in each source database:
- BiGG: Sodium [cytosol] + Phenylacetic acid [cytosol] = Sodium [periplasm] + Phenylacetic acid [periplasm]

Names: Phenylacetic acid transport via sodium symport MSF

Source identifiers: BiGG PACt3
MetaNetX MNXR145890
